D-arabinose degradation I

Organisms with evidence: Escherichia coli str. K-12 substr. MG1655, Escherichia coli B, Saccharomyces cerevisiae S288C, Homo sapiens, Escherichia coli C, Klebsiella aerogenes
Source: MetaCyc
The source copy stores no step order; order and directions below are inferred from shared metabolites.

Reactions in order:
1. D-arabinopyranose <=> D-ribulose (EC 5.3.1.3; DARABISOM-RXN)
   enzyme: D-arabinose isomerase, gene not recorded (protein L-fucose isomerase monomer); activated by Co2+ (allosteric), Mn2+ (allosteric); inhibited by ribitol, Cd2+, L-arabinitol, galactitol
   enzyme: D-arabinose isomerase [Escherichia coli], encoded by fucI (b2802); cofactors: Mn2+; inhibited by Cd2+, L-arabinitol, galactitol, ribitol; located in cytosol
   enzyme: D-arabinose isomerase [Escherichia coli], encoded by fucI
2. D-ribulose + ATP => H+ + ADP + D-ribulose 5-phosphate (EC 2.7.1.47; D-RIBULOKIN-RXN)
   enzyme: D-ribulokinase, gene not recorded (protein DarK); cofactors: Mg2+
   enzyme: D-ribulokinase [Saccharomyces cerevisiae], encoded by YDR109C
   enzyme: D-ribulokinase [Homo sapiens], encoded by FGGY (Q96C11)
   enzyme: D-ribulokinase, gene not recorded (protein D-ribulokinase subunit)
   enzyme: D-ribulokinase [Escherichia coli], encoded by darK, rtlB
   enzyme: D-ribulokinase [Enterobacter aerogenes], encoded by rbtK

Genes (6): fucI, YDR109C, FGGY, darK, rtlB, rbtK

Identifier: DARABCAT-PWY
Synonyms: D-arabinose catabolism
Pathway class: D-arabinose Degradation
Part of: superpathway of pentose and pentitol degradation
Expected taxonomic range: Bacteria
Key reactions: D-ribulokinase; D-arabinose isomerase
